Organism: Rattus norvegicus
Source: CORUM 5.0

Subunits:
1. Actn1
2. Camk2a
3. Cdk5
4. Cdk5r1

Complex: Cdk5-p35-CaMKII(alpha)-(alpha)actinin1 complex